Hdgfl3 (MGI:MGI:1352760)
Organism: Mus musculus
Type: Gene Ontology causal activity model

Other statements:
- Hdgfl3 (located in cytoplasm (part of CNS neuron (sensu Vertebrata); part of cerebral cortex)) [direct assay: PMID 14572309]
- Hdgfl3 (located in nucleus (part of CNS neuron (sensu Vertebrata); part of cerebellum)) [direct assay: PMID 14572309]
- Hdgfl3 (located in nucleus (part of CNS neuron (sensu Vertebrata); part of cerebral cortex)) [direct assay: PMID 14572309]
- Hdgfl3 (located in nucleus (part of hippocampus; part of CNS neuron (sensu Vertebrata))) [direct assay: PMID 14572309]
- Hdgfl3 (located in nucleus) [sequence similarity: PMID 10581169]